Reaction: PMF [side 1] + Threonyl-Seryl-Arginine [side 1] = PMF [side 2] + Threonyl-Seryl-Arginine [side 2]
Mass and charge balanced. Transport between compartments.
Compounds:
- PMF (MNXM01; mnx:PMF), H, charge 1, SMILES [H+]
- Threonyl-Seryl-Arginine (MNXM744915; biggM:thrserarg), C13H27N6O6, charge 1, SMILES C[C@@H](O)[C@@H](N)C(=O)N[C@@H](CO)C(=O)N[C@H](CCCNC(N)=[NH2+])C(=O)O

The same reaction in each source database:
- BiGG: H+ [cytosol] + Threonyl-Seryl-Arginine [cytosol] = H+ [extracellular] + Threonyl-Seryl-Arginine [extracellular]
- VMH: h [extracellular] + Threonyl-Seryl-Arginine [extracellular] => h [cytosol] + Threonyl-Seryl-Arginine [cytosol]

Names: Transport of ThrSerArg, Extracellular

Source identifiers: BiGG THRSERARGt, VMH THRSERARGt
MetaNetX MNXR162986
